Systematic analysis of host-pathogen interactions
Integration of Metabolomics and Transcriptomics Reveals a Complex Diet of Mycobacterium tuberculosis during Early Macrophage Infection. Michael Zimmermann, et al. mSystems. 2017 Jul-Aug;2(4):e00057-17. PMC5566787, F4

Systematic analysis of host-pathogen interactions. Results of genome-wide KEGG reaction pair network analysis summarized as a graph of metabolic reactions for which the corresponding gene activity is changing during infection (|log2 fold change| > log2 1.5 and FDR < 0.05 for at least one time point p.i. [data from three biological replicates per time point]). Nodes represent metabolites, and edges represent reactions according to the KEGG main reaction pairs. Reaction directions are indicated according to the KEGG kgml pathway maps (the arrows do not necessarily correspond to reaction reversibility). Only metabolic paths connecting changing reactions with length of ≥3 are shown. G1P, glucose-1-phosphate; GAP, d-glyceraldehyde 3-phosphate; S7P, sedoheptulose 7-phosphate; DSHA, 4,5-9,10-diseco-3-hydroxy-5,9,17-tri-oxoandrosta-1(10),2-diene-4-oic acid. Upregulated genes had a log2 fold change > log2 1.5 and FDR < 0.05 for at least one time point, and downregulated genes had a log2 fold change <−log2 1.5 and FDR < 0.05 for at least one time point. Increased metabolites had a log2 fold change > log2 1.5 and FDR < 0.05 for at least one time point, and decreased metabolites had a log2 fold change <−log2 1.5 and FDR < 0.05 for at least one time point. Subgraphs were drawn with Cytoscape and manually classified into KEGG pathways (see in the supplemental material).
